Reaction: 4-Bromophenol-2,3-epoxide + NADP(+) + H2O = H(+) + 4-bromophenol + O2 + NADPH
Mass and charge balanced.

The same reaction in each source database:
- KEGG: 4-Bromophenol + NADPH + Oxygen + H+ <=> 4-Bromophenol-2,3-epoxide + NADP+ + H2O
- VMH: O2 + h + Nicotinamide adenine dinucleotide phosphate - reduced + 4-Bromophenol => Water + Nicotinamide adenine dinucleotide phosphate + 4-Bromophenol-2,3-Epoxide

Names: 4-bromophenol,NADPH:oxygen oxidoreductase (RH-hydroxylating or -epoxidizing)
EC numbers: 1.14.14.-
Source identifiers: KEGG R07075, VMH HMR_7044
MetaNetX MNXR197383
